Uhlén2015 - Human tissue-based proteome metabolic network - bone marrow (BioModels MODEL1411240003)

Uhlén2015 - Human tissue-based proteome metabolic network - bone marrow
Human bone marrow tissue specific proteome metabolic network

This model is described in the article:

Uhlén M, Fagerberg L, Hallström BM, Lindskog C, Oksvold P, Mardinoglu A, Sivertsson Å, Kampf C, Sjöstedt E, Asplund A, Olsson I, Edllund K, Lundberg E, Navani S, Szigyarto AC, Odeberg J, Djureinovic D, Takanen JO, Hober S, Alm T, Edqvist P, Berlin H, Tegel H, Mulder J, Rockberg J, Nilsson P, Schwenk JM, Hamsten M, von Feilitzen K, Forsberg M, Persson L, Johansson F, Zwahlen M, von Heijne G, Nielsen J, Pontén F.
Science 2015 January; 347(6220)

Abstract:

Resolving the molecular details of proteome variation in the different tissues and organs of the human body will greatly increase our knowledge of human biology and disease. Here, we present a map of the human tissue proteome based on an integrated omics approach that involves quantitative transcriptomics at the tissue and organ level, combined with tissue microarray–based immunohistochemistry, to achieve spatial localization of proteins down to the single-cell level. Our tissue-based analysis detected more than 90% of the putative protein-coding genes. We used this approach to explore the human secretome, the membrane proteome, the druggable proteome, the cancer proteome, and the metabolic functions in 32 different tissues and organs. All the data are integrated in an interactive Web-based database that allows exploration of individual proteins, as well as navigation of global expression patterns, in all major tissues and organs in the human body.

This model is hosted on BioModels Database and identified by: MODEL1411240003.

To cite BioModels Database, please use: BioModels: ten-year anniversary .

To the extent possible under law, all copyright and related or neighbouring rights to this encoded model have been dedicated to the public domain worldwide. Please refer to CC0 Public Domain Dedication for more information.
Publication: Proteomics. Tissue-based map of the human proteome. | Uhlen M, Linn Fagerberg, Björn M Hallström, Lindskog C, Per Oksvold, Adil Mardinoglu, Åsa Sivertsson, Caroline Kampf, Evelina Sjöstedt, Anna Asplund, IngMarie Olsson, Karolina Edlund, Emma Lundberg, Sanjay Navani, Cristina Al-Khalili Szigyarto, Jacob Odeberg, Dijana Djureinovic, Jenny Ottosson Takanen, Sophia Hober, Tove Alm, Per-Henrik Edqvist, Holger Berling, Hanna Tegel, Jan Mulder, Johan Rockberg, Peter Nilsson, Schwenk JM, Marica Hamsten, Kalle von Feilitzen, Mattias Forsberg, Lukas Persson, Fredric Johansson, Martin Zwahlen, Gunnar von Heijne, Jens Nielsen, Fredrik Pontén | Science (New York, N.Y.) , 1/ 2015 , Volume 347 , Issue 6220 , pages: 1260419 , PubMed ID: 25613900

Format: SBML (L2V3)

Annotations: is (1 statement); BioModels Database MODEL1411240003; hasTaxon (1 statement); Taxonomy Homo sapiens; isVersionOf (1 statement); occursIn (1 statement); Brenda Tissue Ontology bone marrow